MNXR131538: serine-type D-Ala-D-Ala carboxypeptidase

Reaction: UDP-acetylmuramyl-Ala-Glu-Dap-Ala (MNXM169365) + alanine (MNXM733981) = UDP-acetylmuramyl-Ala-Glu-Dap-Ala-Ala (MNXM169366) + H2O (WATER)
Not balanced or not checked.
EC numbers: 3.4.16.4 (serine-type D-Ala-D-Ala carboxypeptidase)

The same reaction in each source database:
- SABIO-RK 12847: H2O + UDP-acetylmuramyl-Ala-Glu-Dap-Ala-Ala = Alanine + UDP-acetylmuramyl-Ala-Glu-Dap-Ala
